Left side:
- 4-hydroxyhexanoyl-CoA [4-hydroxyhexanoyl-CoA(4−)]: CHEBI:231936; formula C27H42N7O18P3S, charge -4; SMILES CCC(O)CCC(=O)SCCNC(=O)CCNC(=O)[C@H](O)C(C)(C)COP(=O)([O-])OP(=O)([O-])OC[C@H]1O[C@@H](n2cnc3c(N)ncnc32)[C@H](O)[C@@H]1OP(=O)([O-])[O-]
- ATP [ATP(4−)]: CHEBI:30616; formula C10H12N5O13P3, charge -4; SMILES Nc1ncnc2c1ncn2[C@@H]1O[C@H](COP(=O)([O-])OP(=O)([O-])OP(=O)([O-])[O-])[C@@H](O)[C@H]1O
Right side:
- 4-phosphohexanoyl-CoA [4-phosphohexanoyl-CoA(6−)]: CHEBI:231937; formula C27H41N7O21P4S, charge -6; SMILES CCC(CCC(=O)SCCNC(=O)CCNC(=O)[C@H](O)C(C)(C)COP(=O)([O-])OP(=O)([O-])OC[C@H]1O[C@@H](n2cnc3c(N)ncnc32)[C@H](O)[C@@H]1OP(=O)([O-])[O-])OP(=O)([O-])[O-]
- ADP [ADP(3−)]: CHEBI:456216; formula C10H12N5O10P2, charge -3; SMILES Nc1ncnc2c1ncn2[C@@H]1O[C@H](COP(=O)([O-])OP(=O)([O-])[O-])[C@@H](O)[C@H]1O
- H(+) [hydron]: CHEBI:15378; formula H, charge 1; SMILES [H+]
Reaction SMILES (left to right): CCC(O)CCC(=O)SCCNC(=O)CCNC(=O)[C@H](O)C(C)(C)COP(=O)([O-])OP(=O)([O-])OC[C@H]1O[C@@H](N2C=NC3=C2N=CN=C3N)[C@H](O)[C@@H]1OP(=O)([O-])[O-].NC1=NC=NC2=C1N=CN2[C@@H]1O[C@H](COP(=O)([O-])OP(=O)([O-])OP(=O)([O-])[O-])[C@@H](O)[C@H]1O>>CCC(CCC(=O)SCCNC(=O)CCNC(=O)[C@H](O)C(C)(C)COP(=O)([O-])OP(=O)([O-])OC[C@H]1O[C@@H](N2C=NC3=C2N=CN=C3N)[C@H](O)[C@@H]1OP(=O)([O-])[O-])OP(=O)([O-])[O-].NC1=NC=NC2=C1N=CN2[C@@H]1O[C@H](COP(=O)([O-])OP(=O)([O-])[O-])[C@@H](O)[C@H]1O.[H+]
Status: approved, chemically balanced.

Enzymes curated in Swiss-Prot (2 proteins, 2 organisms):
- Mus musculus (Mouse): Acad10, Acyl-CoA dehydrogenase family member 10 (Q8K370; physiological direction left-to-right; experimental; PMID:39174697)
- Homo sapiens (Human): ACAD10, Acyl-CoA dehydrogenase family member 10 (Q6JQN1; physiological direction left-to-right; by similarity)

Literature: PMID:39174697

These participants make up RHEA:86871: 4-hydroxyhexanoyl-CoA + ATP = 4-phosphohexanoyl-CoA + ADP + H(+)
